ALOX5AP: pathway-derived functional interactions
Reactome functional interaction network. Organism: Homo sapiens.

- ALOX5AP is acted on by [expression control] CEBPA, CEBPD, CEBPE, MEF2A, MEF2C.
- ALOX5AP is functionally linked, without direction, to [same complex] ALOX5, LTC4S.